Adipogenesis
Organism: Rattus norvegicus. WikiPathways WP155.
This pathway was inferred from Homo sapiens pathway WP236(r28133)] with a 92% conversion rate.
Classified as: signaling pathway pertinent to development

The different classess of factors involved in adipogenesis are shown. Adipogenesis is the process by which fat cells differentiate from predadipocytes to adipocytes (fat cells). Adipose tissue, composed of white and brown adipose tissue, is composed of adipocytes. This pathway is primarily studied to understand factors that contribute to obesity and diabetes. Transcriptional and hormonal regulators of adipocyte formation are indicated.


Also drawn, without a connecting line: Dlk1; Ins2; Cebpa; MEF2A; GTF3A; Gata2; Igf1; Cebpb; MEF2B; Fas; Gata3; Nr3c1; CEBPD; Mef2c; Slc2a4; Gata4; GH1; Ppara; Mef2d; Plin (Plin1); Wnt1; Tgfb1; Pparg; Srebf1; Lpl; Wnt5b; Prlr; Ppard; Mbnl1; Ppargc1a; Wnt10b; Rxra; Ncoa1; Ucp1; Ndn; Rxrg; Nr2f1; Lipe; Rara; Rora; Nr1h3; Nrip1; Creb1; NCOR1; Ncor2; Lep; Irs1; Adipoq; Irs2; Il6; IRS3L; Tnf; IRS4; Bmp1; Foxo1; Cntfr; E2f1; Stat1; Lif; Retn; Bmp2; FOXC2; Lifr; E2F4; Stat2; Mif; Cfd; Bmp3; Il6st; Rbl1; Stat3; Mixl1; Adfp (Plin2); Gdf10; Osm; Rbl2; Stat5a; Cdkn1a; Pnpla3; Socs1; Bmp4; Ctnnb1; Rb1; Stat5b; Serpine1; Agt; Socs3; Smad3; Stat6; Ptgis; Nampt; Trib3; Klf5; Asip; Dvl1; Hif1a; Scd1; Spock1; Klf6; Ddit3; Hnf1a; Cugbp1 (Celf1); Sp1; Bscl2; Klf7; Ncoa2; Frzb; Twist1; Gadd45a; Lmna; Klf15; Fzd1; Ahr; Cyp26a1; Sfrp4; Gadd45b; Agpat2; Cisd1; Cyp26b1; Hmga1; Zmpste24; Egr2; Wwtr1; Pck1; Id3; Lpin1; Ebf1; Pck2; Lpin2; Epas1; Lpin3

Gene products (130): Igf1, Ptgis, Ppard, Creb1, Mixl1, Gh1, Id3, Wnt10b, Stat5a, Stat5b, Dlk1, Nr3c1, Ddit3, Lif, Cebpb, Cyp26a1, Cyp26b1, Rxra, Rara, Nr1h3, Lpl, Srebf1, Fas, Rbl1, Gata3, Gata2, Pparg, Mef2a, Mef2b, Mef2c, Mef2d, Asip, Tnf, Mif, Tgfb1, Serpine1, Slc2a4, Scd, Twist1, Lep, Retn, Cfd, Gtf3a, Rb1, Rbl2, Adipoq, Plin2, Agt, Cdkn1a, E2f1, Sp1, Hmga1, Plin1, Il6, Gadd45a, Gadd45b, Cebpd, Bmp1, Bmp2, Bmp3, Bmp4, Ndn, Foxo1, Klf5, Foxc2, Ppargc1a, Ncoa1, Ncoa2, Ppara, Stat3, Stat2, Stat1, Stat6, Socs1, Socs3, Cntfr, Lifr, Il6st, Mbnl1, Osm, Ctnnb1, Ucp1, Wnt5b, Wnt1, Smad3, Fzd1, Dvl1, Hnf1a, Rxrg, Frzb, Ins2, Nampt, Spock1, Trib3, Gata4, Nr2f1, Nrip1, Rora, Prlr, Pnpla3, Celf1, Hif1a, Klf6, Klf7, Sfrp4, Ncor1, Ncor2, Klf15, Egr2, Ebf1, Epas1, Ahr, Cisd1, Wwtr1, Gdf10, Irs1, Irs4, Bscl2, Lmna, Agpat2, Zmpste24, Lpin1, Lpin2, Lipe, Pck1, Pck2, Cebpa, Irs2, Lpin3, E2f4

Diagram labels: Preadipocyte; Differentiated adipocyte; Fully Differentiated Adipocyte Markers; Inhibitors of Preadipocyte to Adipocyte Transition; Growth Factors/Hormones; Transcription Factors/Modulators; Insulin Action Genes; Adipocyte Secretory Products; Miscellaneous; Possible Lipodystrophy Genes
References:
- Rosen ED et al. (2000) Molecular regulation of adipogenesis. Annu Rev Cell Dev Biol. PMID 11031233